APBB1: pathway-derived functional interactions
Reactome functional interaction network. Organism: Homo sapiens.

- APBB1 is acted on by [expression control] SP1.
- APBB1 is functionally linked, without direction, to [same complex, shared input] ATM, ESR1, H2AX, H3-4, H4C1, KAT5, MAPK8, MRE11, NBN, RAD50.